MNXR184953: reaction in the MetaNetX namespace

Reaction: 3 H(+) + 4 Reduced-ferredoxins + O2 + 2 3,5-dibromobenzene-1,2-diol = 4 Oxidized-ferredoxins + bromide + 5-bromo-3-(3,5-dibromo-2-hydroxyphenoxy)benzene-1,2-diol + 2 H2O
Mass and charge balanced.
Compounds:
- H(+) (MNXM1; mnx:PROTON), H, charge 1, SMILES [H+]
- Reduced-ferredoxins (MNXM681091; seedM:cpd28082), Fe2S2*8, charge 5, SMILES [*][*][Fe+2]1([*][*])S[Fe+3]([*][*])([*][*])S1
- O2 (MNXM735438; chebi:15379), O2, charge 0, SMILES O=O
- 3,5-dibromobenzene-1,2-diol (MNXM746116; chebi:140214), C6H4Br2O2, charge 0, SMILES OC1=C(O)C(Br)=CC(Br)=C1
- Oxidized-ferredoxins (MNXM588581; seedM:cpd27757), Fe2S2*8, charge 6, SMILES [*][*][Fe+3]1([*][*])S[Fe+3]([*][*])([*][*])S1
- bromide (MNXM740736; chebi:15858), Br, charge -1, SMILES [Br-]
- 5-bromo-3-(3,5-dibromo-2-hydroxyphenoxy)benzene-1,2-diol (MNXM818702; metacycM:CPD-20597), C12H7Br3O4, charge 0, SMILES OC1=CC(Br)=CC(OC2=CC(Br)=CC(Br)=C2O)=C1O
- H2O (WATER; mnx:WATER), H2O, charge 0, SMILES [H]O[H]

The same reaction in each source database:
- ModelSEED rxn43083: O2 + 2 H+ + 4 Reduced-ferredoxins + 2 3,5-dibromobenzene-1,2-diol = 2 H2O + HBr + 4 Oxidized-ferredoxins + 5-bromo-3-(3,5-dibromo-2-hydroxyphenoxy)benzene-1,2-diol
